Reaction: N(7)-methyl-GTP (MNXM1100465) + S-adenosyl-L-homocysteine (MNXM1102167) = GTP (MNXM1103553) + (S)-S-adenosyl-L-methionine (MNXM1363766)
Mass and charge balanced.

The same reaction in each source database:
- SABIO-RK: S-Adenosyl-L-methionine + GTP = S-Adenosyl-L-homocysteine + m7GTP

Names: mRNA (guanine-N(7))-methyltransferase
EC numbers: 2.1.1.56 (mRNA (guanine-N(7))-methyltransferase)
Source identifiers: SABIO-RK 15374
MetaNetX MNXR198353
